Pathway figure: Four hyperglycemia-induced pathogenic pathways which are related to overproduction of ROS and inflammation progression in atherosclerosis
Paper: New insights into oxidative stress and inflammation during diabetes mellitus-accelerated atherosclerosis. Ting Yuan, et al. Redox Biol. 2019 Jan;20:247-260. PMC6205410, F1
Text mining of the figure suggests these Homo sapiens genes: AR, GAPDH, TLR4, CRP

Caption: Four hyperglycemia-induced pathogenic pathways which are related to overproduction of ROS and inflammation progression in atherosclerosis. Hyperglycemia causes mitochondrial overproduction of ROS via a greater oxygen use, high redox potential and mito-fission state. Increased ROS leads to nuclear DNA damage and activates nuclear PARP, which inhibits GAPDH activity, shunting early glycolytic intermediates into pathogenic signaling pathways, including activation of polyol pathway, PKC and AGE. These pathways amplify production of ROS and promote pathogenic inflammation progression in atherosclerosis. The polyol pathway generates ROS by consuming NADPH and GSH, and increasing subsequent NADH oxidation during the conversion of sorbitol to fructose. As a key rate-limiting enzyme of polyol pathway, AR promotes the expression of inflammatory cytokines such as TNF-α and NF-κB. Inhibition of GAPDH contributes to DHAP production and subsequent increase of PKC and AGE, both of which induce an increase in NADPH oxidase, inflammation factors expression and a decrease in eNOS activation. Moreover, PKC promotes insulin resistance by inhibiting downstream expression of PI3K-AKT. As a precursor of the majority of AGE adducts, methylglyoxal is increased in hyperglycemia, and then promote the expression of AGE, RAGE and RAGE ligands.
